oligomerization enabled by itln2 (D.rerio)
GO-CAM causal activity model. Organism: Danio rerio.
Gene products: itln2

Activities:
1. protein homodimerization activity, enabled by itln2 [PMID 35337980]